Organism: Helicobacter acinonychis (strain Sheeba)

Sub-pathway: 3-deoxy-D-manno-octulosonate from D-ribulose 5-phosphate
Step 2 of 3: 2-dehydro-3-deoxyphosphooctonate aldolase, gene kdsA (Hac_0256), UniProt Q17Z24, EC 2.5.1.55
  D-arabinose 5-phosphate + phosphoenolpyruvate + H2O = 3-deoxy-alpha-D-manno-2-octulosonate-8-phosphate + phosphate [RHEA:14053]
  Location: Cytoplasm
  Evidence for the pathway: by sequence model

Pathway: 3-deoxy-D-manno-octulosonate biosynthesis (carbohydrate biosynthesis) in Helicobacter acinonychis (strain Sheeba).
